Compound: Propiverine
KEGG compound C07852

Properties
* Formula: C23H29NO3
* Exact mass: 367.2147
* Mol weight: 367.48

Comment
* Same as: D08441

Cross-references
* CAS: 60569-19-9
* PubChem: 10054
* ChEBI: 8493
* NIKKAJI: J128.608K
